microRNA: hsa-miR-4687-5p
Species: Homo sapiens
Database: DIANA-TarBase

Experimentally supported targets (4):
- SMARCC1 (SWI/SNF related BAF chromatin remodeling complex subunit C1)
- ANKRD52 (ankyrin repeat domain 52)
- PRKAA1 (protein kinase AMP-activated catalytic subunit alpha 1)
- INSIG1 (insulin induced gene 1)
